Reaction: (5Z)-octenoyl-l-carnitine (MNXM1093468) [side 1] + (R)-carnitine (MNXM1105737) [side 2] = (5Z)-octenoyl-l-carnitine (MNXM1093468) [side 2] + (R)-carnitine (MNXM1105737) [side 1]
Mass and charge balanced. Transport between compartments.

The same reaction in each source database:
- BiGG: L-Carnitine [cytosol] + (5Z)-octenoyl-l-carnitine [mitochondrion] = L-Carnitine [mitochondrion] + (5Z)-octenoyl-l-carnitine [cytosol]
- BiGG: L-Carnitine [peroxisome] + (5Z)-octenoyl-l-carnitine [cytosol] = L-Carnitine [cytosol] + (5Z)-octenoyl-l-carnitine [peroxisome]

Names: 5Z-octenoyl-l-carnitine:carnitine antiport (Cytosol to mitochondira); 5Z-octenoyl-l-carnitine:carnitine antiport (Peroxisome to cytosol)

Source identifiers: BiGG CARN815t_m, BiGG OCT5ZCARN_tc
MetaNetX MNXR155041
